glucose and glucose-1-phosphate degradation

Source: MetaCyc pathway diagram

Identifier: GLUCOSE1PMETAB-PWY

Processes:
1. α-D-glucopyranose 1-phosphate + H2O => phosphate + D-glucopyranose
   catalysed by: Agp; YihX
2. D-glucopyranose + ATP => D-glucopyranose 6-phosphate + H+ + ADP
   catalysed by: GLK; hexokinase-2 [mitochondrial outer membrane]; hexokinase; hK I [membrane]; Glk (needs or is activated by Co2+, Mn2+) (inhibited by β-D-glucose 6-phosphate, ADP); glucokinase (inhibited by β-D-glucose 6-phosphate, ADP); GlcK; hexokinase-3 [membrane]; Glk (inhibited by phosphoenolpyruvate, D-glucosamine); hexokinase [chloroplast stroma]; fructokinase / hexokinase; Glk (needs or is activated by Mn2+, Co2+, Mg2+); glucokinase
3. α-D-glucopyranose 1-phosphate <=> D-glucopyranose 6-phosphate
   catalysed by: PgmA; phosphoglucomutase-2 (inhibited by Li+); PgmA (inhibited by β-D-fructose 2,6-bisphosphate); PgmA (needs or is activated by Mg2+, α-glucose 1,6-bisphosphate); PGM 1 [cytoplasm]; phosphoglucomutase; PGM 2 (needs or is activated by Mg2+); PGM 2; phosphoglucomutase (needs or is activated by cys, 1H-imidazole, Mg2+, α-glucose 1,6-bisphosphate, his) (inhibited by vanadate); StpPGM; phosphoglucomutase-1; Pgm (needs or is activated by Mg2+, cys, α-glucose 1,6-bisphosphate) (inhibited by Al3+, α-glucose 1,6-bisphosphate, p-chloromercuribenzoate, Fe2+, α-D-glucopyranose 1-phosphate, acetyl-CoA, dTDP, Mn2+, Be2+, coenzyme A, GTP, Cu+); AlgC; PgcA
4. D-glucono-1,5-lactone + H2O => D-gluconate + H+
   catalysed by: L-galactono-γ-lactonase / D-galactono-γ-lactonase / gluconolactonase (inhibited by EDTA); Gnl
5. D-glucopyranose [outer membrane-bounded periplasmic space] + UQ [plasma membrane] => UQH2 [plasma membrane] + D-glucono-1,5-lactone [outer membrane-bounded periplasmic space]
   catalysed by: quinoprotein glucose dehydrogenase [plasma membrane] (needs or is activated by pyrroloquinoline quinone [plasma membrane]) (inhibited by 1,4-benzoquinone [plasma membrane]); Gcd [outer membrane-bounded periplasmic space] (needs or is activated by pyrroloquinoline quinone [outer membrane-bounded periplasmic space], Mg2+ [outer membrane-bounded periplasmic space], ubiquinone-8 [outer membrane-bounded periplasmic space]) (inhibited by α-D-lyxopyranose [outer membrane-bounded periplasmic space], L-ribose [outer membrane-bounded periplasmic space], D-arabinose [outer membrane-bounded periplasmic space], L-xylose [outer membrane-bounded periplasmic space])
